A compound

Properties
  Formula: C6H12O
  Exact mass: 100.0888
  Mol weight: 100.16

Reactions
  Cholesterol + 3 Oxygen + 6 H+ + 6 Reduced adrenal ferredoxin <=> this compound + Pregnenolone + 4 H2O + 6 Oxidized adrenal ferredoxin (R02724, EC 1.14.15.6)
  20alpha,22beta-Dihydroxycholesterol + Oxygen + 2 Reduced adrenal ferredoxin + 2 H+ <=> this compound + Pregnenolone + 2 H2O + 2 Oxidized adrenal ferredoxin (R03933, EC 1.14.15.6)
  17alpha,20alpha-Dihydroxycholesterol + 2 Oxygen + 4 H+ + 4 Reduced adrenal ferredoxin <=> 17alpha-Hydroxypregnenolone + this compound + 3 H2O + 4 Oxidized adrenal ferredoxin (R04676, EC 1.14.15.6)

Pathways
  Steroid hormone biosynthesis (map00140)

The compound described above: 4-Methylpentanal
KEGG compound C02373
Also called: Isocaproaldehyde; Isohexanal

Cross-references
  CAS: 1119-16-0
  PubChem: 5415
  ChEBI: 17998
  PDB-CCD: MOP[PDBj]
  NIKKAJI: J49.658H
